Chemokine CCL4 Stimulates Angiopoietin-2 Expression and Angiogenesis via the MEK/ERK/STAT3 Pathway in Oral Squamous Cell Carcinoma
The Chemokine CCL4 Stimulates Angiopoietin-2 Expression and Angiogenesis via the MEK/ERK/STAT3 Pathway in Oral Squamous Cell Carcinoma. Chien-Chi Lu, et al. Biomedicines. 2022 Jul;10(7):1612. PMC9313364, F7

The schema depicts the involvement of signaling pathways in CCL4-induced stimulation of Angpt2 expression and the subsequent stimulation of OSCC angiogenesis.

Possible Homo sapiens genes, matched automatically to the figure's text: CCL4, STAT3, ANGPT2
